Identification of a Metabolic Reaction Network from Time-Series Data of Metabolite Concentrations
Identification of a Metabolic Reaction Network from Time-Series Data of Metabolite Concentrations. Kansuporn Sriyudthsak, et al. PLoS One. 2013;8(1):e51212. PMC3542379, F6

(a) illustrates the pathway predicted by our approach whereas (b) illustrates the pathway taken from KEGG and the red characters in indicate metabolites considered in our prediction model.
